MNXR132333: reaction in the MetaNetX namespace

Reaction: N,N',N'',N'''-tetraacetylchitotetraose + acetate = N-Acetylchitotetraose + H2O
Not balanced or not checked.
EC numbers: 3.5.1

The same reaction in each source database:
- SABIO-RK 13788: H2O + N-Acetylchitotetraose = Acetate + Chitotetraose
